Hippo signaling regulation
Homo sapiens pathway, WikiPathways WP4540
Classified as: disease pathway; Hippo signaling pathway; signaling pathway; malignant mesothelioma

Hippo signaling and the activation of YAP1/TAZ transcription is regulated by many other pathways (green labels) and factors. For example, the activation of SMAD and Beta catenin/TCF/LEF via TGF-beta signaling and WNT signaling pathways, respectively, enhanced the transcription of YAP1/TAZ target genes. This enhanced activity induces more aggressive  phenotypes of malignant mesothelioma cells such as cell proliferation, invasion, and epithelial–mesenchymal transition (EMT).
This pathway was created based on figure 2 from Sekido et al. Phosphorylation sites were added based on information from PhosphoSitePlus, www.phosphosite.org.

How the pathway is wired:
- (FGFR2, KDR, INSR, FGFR3, IGF1R, KIT, FGFR1, EPHA2, EGFR, CSF1R, FGFR4, FLT1, FLT4, NGFR, MET, PDGFRA, PDGFRB, TEK, FLT3, NTRK1, NTRK2) -> [PI3K/Akt signaling]
- [PI3K/Akt signaling] -| NF2 {P at Ser518}
- NF2 {P at Ser518} -> STK3:STK4 (MST1) {P at Thr183} complex
- NF2 {P at Ser518} -| MTOR
- STK3:STK4 (MST1) {P at Thr183} complex -> LATS2 {P at Thr1041}:LATS1 {P at Thr1079} complex
- LATS2 {P at Thr1041}:LATS1 {P at Thr1079} complex -| WWTR1 {P at Ser89}:YAP1 {P at Ser127, P at Tyr407, P at Thr83} complex
- WWTR1 {P at Ser89}:YAP1 {P at Ser127, P at Tyr407, P at Thr83} complex -> WWTR1 {P at Ser89}:YAP1 {P at Ser127, P at Thr83, P at Tyr407} complex
- MTOR -> [PI3K/Akt signaling]
- (CDH1, CDH10, CDH11, CDH12, CDH13, CDH15, CDH16, CDH17, CDH18, CDH19, CDH2, CDH20, CDH22, CDH24, CDH3, CDH4, CDH5, CDH6, CDH7, CDH8, CDH9) -> NF2 {P at Ser518}
- GNAI2:GNAI3 complex -> (CDC42, RHOA, RAC1) (dashed line)
- (CDC42, RHOA, RAC1) -> F-actin
- F-actin -| LATS2 {P at Thr1041}:LATS1 {P at Thr1079} complex
- GNA11:GNAQ complex -> PLCB1:PLCB2:PLCB3:PLCB4 complex
- PLCB1:PLCB2:PLCB3:PLCB4 complex -> PRKCA:PRKCB:PRKCD:PRKCE:PRKCG:PRKCH:PRKCI:PRKCQ:PRKCZ:PRKD3 complex (dashed line)
- PRKCA:PRKCB:PRKCD:PRKCE:PRKCG:PRKCH:PRKCI:PRKCQ:PRKCZ:PRKD3 complex -> (CDC42, RHOA, RAC1) (dashed line)
- GNAL:GNAS complex -> PRKACA:PRKACB:PRKACG:PRKAR1A:PRKAR1B:PRKAR2A:PRKAR2B complex (dashed line)
- PRKACA:PRKACB:PRKACG:PRKAR1A:PRKAR1B:PRKAR2A:PRKAR2B complex -| (CDC42, RHOA, RAC1) (dashed line)
- PRKAA1:PRKAA2:PRKAB1:PRKAB2:PRKAG1:PRKAG2:PRKAG3 complex -| WWTR1 {P at Ser89}:YAP1 {P at Ser127, P at Tyr407, P at Thr83} complex
- [Mevalonate pathway] -> (CDC42, RHOA, RAC1)
- [TGF-beta signaling] -> SMAD3:SMAD2 complex
- [WNT signaling] -> LEF1:TCF7L1:TCF7L2:TCF7:CTNNB1 complex

Also drawn, without a connecting line: (TEAD1, TEAD2, TEAD3, TEAD4)

Members (98): PRKAA1, PRKAA2, PRKAB1, PRKAB2, PRKAG1, PRKAG2, PRKAG3, CDH1, CDH10, CDH11, CDH12, CDH13, CDH15, CDH16, CDH17, CDH18, CDH19, CDH2, CDH20, CDH22, CDH24, CDH3, CDH4, CDH5, CDH6, CDH7, CDH8, CDH9, GNA11, GNAI2, GNAI3, GNAL, GNAQ, GNAS, PRKACA, PRKACB, PRKACG, PRKAR1A, PRKAR1B, PRKAR2A, PRKAR2B, PRKCA, PRKCB, PRKCD, PRKCE, PRKCG, PRKCH, PRKCI, PRKCQ, PRKCZ, PRKD3, PLCB1, PLCB2, PLCB3, PLCB4, SMAD3, CDC42, SMAD2, MTOR, LATS2, STK3, LATS1, NF2, MST1, TEAD1, TEAD2, TEAD3, TEAD4, FGFR2, KDR, INSR, FGFR3, IGF1R, KIT, FGFR1, EPHA2, EGFR, CSF1R, FGFR4, FLT1, FLT4, NGFR, MET, PDGFRA, PDGFRB, TEK, FLT3, NTRK1, NTRK2, RHOA, RAC1, LEF1, TCF7L1, TCF7L2, TCF7, CTNNB1, WWTR1, YAP1

Linked pathways: Mevalonate pathway; Energy stress; G protein signaling; TGF-beta signaling; PI3K/Akt signaling; WNT signaling
Diagram labels: Cadherin; RTK; AMPK; Rho GTPases; Nucleus
References:
- Sekido Y (2018) Targeting the Hippo Pathway Is a New Potential Therapeutic Modality for Malignant Mesothelioma. Cancers (Basel). PMID 29565815